Pathway figure: Of flies, mice and men: Evolutionarily conserved tissue damage responses and aging
Paper: Of flies, mice and men: Evolutionarily conserved tissue damage responses and aging. Joana Neves, et al. Dev Cell. ;32(1):9-18. PMC4450349, Figure 1
Candidate Homo sapiens genes, from OCR of the figure and alias matching: WG, UNK, MYC

Caption: (A) In the posterior midgut epithelium of Drosophila, damaged enterocytes (EC) secrete Upd cytokines upon the activation of stress signaling involving JNK and Yki. Upds activate the JAK/STAT signaling pathway of intestinal stem cells (ISCs), inducing their proliferation and generating enteroblasts (EB), which go on to differentiate into ECs or enteroendocrine (EE) cells.(B) In imaginal discs, cell competition results in the induction of apoptosis in slow growing cells (‘unfit cells’, here exemplified by cells with a lower dose of myc). Faster growing (‘fit’) cells induce apoptosis in unfit cells in a p53 and JNK-dependent manner. Apoptotic cells, in turn, promote compensatory proliferation by inducing Dpp, Wg and Upds.(C) In the mouse epiblast, fit MYC over-expressing cells induce apoptosis and engulfment of unfit cells, which in turn promote the proliferation of fit cells through paracrine signals.(D) In the mouse embryo, activation of the cell cycle inhibitor p21 can induce senescence. Senescent cells, through the SASP, fine-tune patterning and growth by supporting the survival and proliferation of neighboring fit cells.
